ACTR5 (Homo sapiens): relations recorded in Comparative Toxicogenomics Database

ACTR5 is affected by Cuprizon [PMID 34122009]; N(alpha)-methyl-L-tryptophan [PMID 31054353]; acrylamide [PMID 32763439]; aflatoxin B1 [PMID 30157460]; cadmium atom [PMID 35301059]; cannabidiol [PMID 34122009]; clozapine [PMID 34122009]; copper(II) sulfate [PMID 19549813]; cyclosporin A [PMID 25562108]; hydrogen peroxide [PMID 20044591]; leflunomide [PMID 28988120]; methylarsonous acid [PMID 24625837].